Phenylalanine biosynthesis in Acetobacter pomorum
Subsystem of Ankrah2021 - Genome scale metabolic model of Drosophila gut microbe Acetobacter pomorum (BioModels MODEL2002040003), a genome-scale metabolic model of Acetobacter pomorum. It holds 3 reactions and 3 genes.

reaction | equation | compartment | EC | gene rule | PMID
CHORM: Chorismate mutase | chorismate => Prephenate | cytoplasm | 2.6.1.9 | ApDm4_0752 | -
PPNDH: Prephenate dehydratase | H+ + Prephenate => CO2 + H2O + Phenylpyruvate | cytoplasm | 4.2.1.91, 1.3.1.12, 4.2.1.51 | ApDm4_0629 | -
PHETA1: Phenylalanine transaminase | L-Glutamate + Phenylpyruvate <=> 2-Oxoglutarate + L-Phenylalanine | cytoplasm | 2.6.1.57 | ApDm4_2318 | -